Arsenic liver toxicity pathway
Homo sapiens pathway, WikiPathways WP5228
Classified as: hepatocyte; liver cancer; disease pathway

This is an adverse outcome pathway of arsenic toxicity on liver including key processes leading to arsenic induced liver cancer.

Interactions (the order is not curated; it follows the arrows of the diagram):
1. KE1487:Binding, Thiol/seleno-proteins involved in protection against oxidative stress is linked to [Arsenic carcinogenesis - reactive oxygen species]
2. KE1487:Binding, Thiol/seleno-proteins involved in protection against oxidative stress -> KE1940: Up-regulation of reactive oxygen species
3. KE1487:Binding, Thiol/seleno-proteins involved in protection against oxidative stress is linked to KE155: Inadequate DNA repair
4. KE1940: Up-regulation of reactive oxygen species is linked to [Oxidative damage response]
5. KE1940: Up-regulation of reactive oxygen species -> KE1969: Increased oxidative stress
6. KE1969: Increased oxidative stress -> KE1894: Chronic low grade systemic inflammation
7. KE1894: Chronic low grade systemic inflammation is linked to [TNF-alpha signaling pathway]
8. KE1894: Chronic low grade systemic inflammation -> KE1194: Increased DNA damage
9. KE1194: Increased DNA damage <-> KE155: Inadequate DNA repair
10. KE1194: Increased DNA damage is linked to [DNA damage response]
11. KE1194: Increased DNA damage -> KE716: Increase, cell proliferation (hepatocytes)
12. KE155: Inadequate DNA repair is linked to [DNA damage response]
13. KE716: Increase, cell proliferation (hepatocytes) is linked to [Cell cycle]
14. KE716: Increase, cell proliferation (hepatocytes) -> KE1395: Liver cancer
15. [NRF2 pathway] is linked to KE1969: Increased oxidative stress

Linked pathways: DNA damage response; NRF2 pathway; Arsenic carcinogenesis - reactive oxygen species; TNF-alpha signaling pathway; Cell cycle; Oxidative damage response
References:
- Angrish MM et al. (2018) Epigenetic Applications in Adverse Outcome Pathways and Environmental Risk Evaluation. Environ Health Perspect. PMID 29669403